Synaptic vesicle membrane protein VAT-1 homolog-like (gene VAT1L, UniProt Q9HCJ6, HMDBP11007, locus 16q23.1)

Organism: Homo sapiens
Type: enzyme
EC: 1.6.5.5
General function: Involved in zinc ion binding
Domains: ADH_zinc_N (PF00107), ADH_N (PF08240)

Associated metabolites:
Propyl alcohol; 1-Butanol; Isobutanol; 1-Pentanol; 1-Hexanol; Isopropyl alcohol

Gene Ontology:
Function: oxidoreductase activity; zinc ion binding; transition metal ion binding; ion binding; catalytic activity; binding; metal ion binding; cation binding
Process: oxidation reduction; metabolic process

References:
PMID 15489334, PMID 10997877